# Glycosylphosphatidylinositol transamidase complex
Organism: Homo sapiens
Source: HGNC, mainclass

Members (5):
GPAA1, PIGK, PIGS, PIGT, PIGU